Relations of Homo sapiens MYH3 in Comparative Toxicogenomics Database, through Pathway Commons
This database curates links between chemicals and genes. Its gene-to-gene pairs are inferred by rule, often only because both genes are linked to the same chemical, so the cited papers may not show a direct effect.

MYH3 has its state changed by AQP7 [PMID 11972053, 32406909]; AQP9 [PMID 11972053, 19341753, 32406909]; AS3MT [PMID 28537708, 32406909]; CTSL [PMID 23968587, 32406909]; GSTO1 [PMID 16930657, 32406909]; PNP [PMID 12928150, 19248796, 32406909]; SLCO1B1 [PMID 16479312, 32406909].
MYH3 is affected by 4,4'-sulfonyldiphenol [PMID 31601247]; Arsenic [PMID 25304211]; CGP 52608 [PMID 28238834]; N(alpha)-methyl-L-tryptophan [PMID 31054353]; acrylamide [PMID 32763439]; aflatoxin B1 [PMID 27153756]; aristolochic acid A [PMID 33212167]; arsenite(3-) [PMID 32406909]; benzatropine [PMID 34122009]; benzo[a]pyrene [PMID 27901495, 32234424]; bisphenol A [PMID 31601247]; cannabidiol [PMID 34122009]; clozapine [PMID 34122009]; fulvestrant [PMID 31601247]; iron dichloride [PMID 35984750]; ivermectin [PMID 32959892]; leflunomide [PMID 28988120]; methylarsonous acid [PMID 24625837]; methylmercury chloride [PMID 34089799]; nickel atom [PMID 14575637]; paracetamol [PMID 22230336]; quercetin [PMID 21632981]; rotenone [PMID 32178731]; silicon dioxide [PMID 25895662]; sodium arsenite [PMID 17879257, 28589171].
MYH3 is affected by testosterone enanthate [PMID 17440010]; trichostatin A [PMID 14575637]; urethane [PMID 28818685].
MYH3 is in a complex with G3BP1; RORA.